# delta-3,4,5,6-Tetrachlorocyclohexene
KEGG compound C06989
Also called: 3,4,5,6-Tetrachlorocyclohexene

## Properties
* Formula: C6H6Cl4
* Exact mass: 217.9224
* Mol weight: 219.92

## Reactions
* beta-1,2,3,4,5,6-Hexachlorocyclohexane <=> delta-3,4,5,6-Tetrachlorocyclohexene + 2 Cl- (R05533)
* delta-3,4,5,6-Tetrachlorocyclohexene <=> 5,6-Dichloro-1,3-cyclohexadiene + 2 Cl- (R05534)

## Pathways
* Chlorocyclohexane and chlorobenzene degradation (map00361)
* Microbial metabolism in diverse environments (map01120)

## Cross-references
* PubChem: 9202
* ChEBI: 28988
* NIKKAJI: J721.960A
